Automatic matches of the figure's words to Homo sapiens gene names (unchecked): TNFRSF13C, TNFRSF17, NFKB2, TNFSF13B, TNFRSF13B

Caption: BAFF, APRIL, and their receptors; BAFF binds with high affinity to both BAFF-R and TACI but with weak affinity to BCMA; APRIL conversely binds TACI and BCMA but does not bind BAFF-R. BAFF-R ligation primarily results in the activation of the nonclassincal NF-κB2 pathway, whereas TACI or BCMA ligation initiates the classical NF-κB1 pathway. These downstream signaling cascades promote cell survival and growth.
Paper: B Cell Activating Factor, Renal Allograft Antibody-Mediated Rejection, and Long-Term Outcome. Haiyan Xu, et al. J Immunol Res. 2018;2018:5251801. PMC6011068, F1
Pathway figure: BAFF, APRIL, and their receptors
